coniferin beta-glucosidase
KEGG ortholog K28924
EC: 3.2.1.126

Reactions catalysed
* Coniferin + H2O <=> Coniferyl alcohol + D-Glucose (R02595)

Pathways
* Phenylpropanoid biosynthesis (map00940)
* Biosynthesis of secondary metabolites (map01110)
